MNXR97777: diphosphomevalonate decarboxylase 2

Reaction: CO2 + Methyl-3-hydroxyl diphosphate = (R)-5-diphosphomevalonate
Not balanced or not checked.

The same reaction in each source database:
- BiGG DPMVD2: CO2 CO2 + Methyl-3-hydroxyl diphosphate = H+ + R  5 Diphosphomevalonate C6H10O10P2
- ModelSEED rxn10503 (diphosphomevalonate decarboxylase 2; DPMVD2): 5-diphosphomevalonate = CO2 + methyl-3-hydroxyl diphosphate
